Reaction class: C5x-C6a:C8y+*-*+O6a:C8y+O5x-C8y+O6a; C8y-C8y:C5x+*-*+O1a:C8x+C8y-C8x+C8y
KEGG reaction class RC01874 (atom-type changes at the reaction centre, the different atoms and the matched atoms)

Substrate-product pairs
  Questin / Demethylsulochrin

Reactions
  Questin hydroquinone + NADP+ <=> Questin + NADPH + H+ (R02417)
